PRAMEF5 (Homo sapiens): relations recorded in Comparative Toxicogenomics Database

PRAMEF5 is affected by 17beta-estradiol [PMID 22574217]; Resveratrol [PMID 23557933]; all-trans-retinoic acid [PMID 33167477]; butanal [PMID 26079696]; cadmium atom [PMID 24376830]; valproic acid [PMID 29154799].